Kif1a (MGI:MGI:108391)
GO-CAM causal activity model. Organism: Mus musculus.

Annotated activities:
- Kif1a has microtubule binding [PMID 17360631]
Other statements:
- Kif1a (located in neuron projection) [PMID 17360631]
- Kif1a (located in neuronal cell body) [PMID 17360631]